Data on one enzyme class from the literature (BRENDA)
Reaction: dGTP + alpha-D-glucose 1-phosphate = diphosphate + dGDP-alpha-D-glucose

Zhang, Z.; Tsujimura, M.; Akutsu, J.; Sasaki, M.; Tajima, H.; Kawarabayasi, Y. Identification of an extremely thermostable enzyme with dual sugar-1-phosphate nucleotidylyltransferase activities from an acidothermophilic archaeon, Sulfolobus tokodaii strain 7 (2005), J. Biol. Chem., 280, 9698-9705.
Organisms: Sulfurisphaera tokodaii, Sulfurisphaera tokodaii 7
Substrates and products: dGTP + alpha-D-glucose 1-phosphate -> diphosphate + dGDP-alpha-D-glucose (maximal velocity of the reverse reaction is 11.4fold of the maximal velocity of the forward reaction. The multifunctional enzyme also shows activity with UTP + alpha-D-glucose 1-phosphate (EC 2.7.7.9, UTP-glucose-1-phosphate uridylyltransferase), UTP + N-acetylglucosamine 1-phosphate (EC 2.7.7.23, UDP-N-acetylglucosamine diphosphorylase), dTTP + alpha-D-glucose 1-phosphate (EC 2.7.7.24, glucose-1-phosphate thymidylyltransferase), dTTP + N-acetyl-alpha-D-glucosamine 1-phosphate (N-acetylglucosamine 1-phosphate thymidylyltransferase), dCTP + alpha-D-glucose 1-phosphate (glucose-1-phosphate cytidylyltransferase), dATP + alpha-D-glucose 1-phosphate (glucose-1-phosphate adenylyltransferase). No activity with: alpha-D-glucose 1-phosphate + dATP, alpha-D-glucose 1-phosphate + dCTP, alpha-D-glucose 1-phosphate + dGTP, UTP + alpha-D-mannose1-phosphate, UTP + alpha-D-galactose 1-phosphate, UTP + alpha-D-glucosamine 1-phosphate) [Sulfurisphaera tokodaii, Sulfurisphaera tokodaii 7]
Specific activity: 0.62 µmol/min/mg (pH 7.5, 80°C, substrates: dGTP + alpha-D-glucose 1-phosphate) [Sulfurisphaera tokodaii]
pH optimum: 7.5 (assay at) [Sulfurisphaera tokodaii]
Temperature optimum: 80 °C (assay at) [Sulfurisphaera tokodaii]
Cloning: expression in Escherichia coli, wild-type and truncated enzyme form lacking the 170-residues C-terminal domain [Sulfurisphaera tokodaii]

Zhang, Z.; Tsujimura, M.; Akutsu, J.; Sasaki, M.; Tajima, H.; Kawarabayasi, Y. Identification of an extremely thermostable enzyme with dual sugar-1-phosphate nucleotidylyltransferase activities from an acidothermophilic archaeon, Sulfolobus tokodaii strain 7 (2005), J. Biol. Chem., 280, 9698-9705 .
Organisms: Sulfurisphaera tokodaii, Sulfurisphaera tokodaii DSM 16993
Substrates and products: dGTP + alpha-D-glucose 1-phosphate -> diphosphate + dGDP-alpha-D-glucose (activity is 47% compared to the activity with dTTP, cf. EC 2.7.7.24) [Sulfurisphaera tokodaii]
pH optimum: 8.5 [Sulfurisphaera tokodaii]
pH range: 6-10 (pH 6.0: about 50% of maximal activity, pH 10.0: about 60% of maximal activity) [Sulfurisphaera tokodaii]
Temperature optimum: 95 °C [Sulfurisphaera tokodaii]
Temperature range: 70-100 °C (70°C: about 40% of maximal activity, 100°C: about 80% of maximal activity) [Sulfurisphaera tokodaii]
Thermal stability: 80 °C (half-life: 180 min) [Sulfurisphaera tokodaii]; 95 °C (half-life: 60 min) [Sulfurisphaera tokodaii]
Cloning: expression in Escherichia coli BL21-Codon Plus (DE3)-RIL cells [Sulfurisphaera tokodaii]

Enzyme: EC 2.7.7.B19: glucose-1-phosphate guanylyltransferase.
Class: Transferases > Transferring phosphorus-containing groups > Nucleotidyltransferases
Synonyms: ST0452
Zhang 2005a, Protein: STK_04520 (Q975F9) [Sulfurisphaera tokodaii, Sulfurisphaera tokodaii 7]
Zhang 2005a, Names used: ST0452 (locus name) [Sulfurisphaera tokodaii]
Zhang 2005b, Protein: STK_04520 (Q975F9) [Sulfurisphaera tokodaii, Sulfurisphaera tokodaii DSM 16993]
Zhang 2005b, Names used: ST0452 [Sulfurisphaera tokodaii]